iCstrKCNa01FB23 (BioModels MODEL2304270005): Glycerolipid metabolism
Organism: Corynebacterium striatum
6 reactions and 7 genes.

1. Dihydroxyacetone phosphotransferase (DHAPT), EC 2.7.1.121
   Dihydroxyacetone + Phosphoenolpyruvate -> Dihydroxyacetone phosphate + Pyruvate  (cytosol)
   Genes: (WP_086891250 and WP_086892397) or (WP_086891250 and WP_086891251 and WP_086892397)

2. UTP-glucose-1-phosphate uridylyltransferase (irreversible) (GALUi), EC 2.7.7.9
   D-Glucose 1-phosphate + H+ + UTP -> Diphosphate + UDPglucose  (cytosol)
   Genes: WP_086891747

3. D-Glyceraldehyde dehydrogenase (GLYALDDr), EC 1.2.1.3
   D-Glyceraldehyde + H2O + NAD+ -> (R)-Glycerate + 2 H+ + NADH  (cytosol)
   Genes: WP_005529733

4. Glycerate kinase (GLYCK), EC 2.7.1.31
   ATP + (R)-Glycerate -> 3-Phospho-D-glycerate + ADP + H+  (cytosol)
   Genes: WP_086891114

5. Glycerate kinase (GLYCK2), EC 2.7.1.31
   ATP + (R)-Glycerate -> D-Glycerate 2-phosphate + ADP + H+  (cytosol)
   Genes: WP_086891114

6. Glycerol kinase (GLYK), EC 2.7.1.30
   ATP + Glycerol -> ADP + Glycerol 3-phosphate + H+  (cytosol)
   Genes: WP_086890591

Genes: WP_086891250, WP_086892397, WP_086891251, WP_086891747, WP_005529733, WP_086891114, WP_086890591